L-cystathionine cysteine-lyase (deaminating; 2-oxobutanoate-forming)
KEGG reaction R01001

Equation:
L-Cystathionine + H2O <=> L-Cysteine + Ammonia + 2-Oxobutanoate

Compounds:
* H2O (C00001, H2O)
* Ammonia (C00014, NH3)
* L-Cysteine (C00097, C3H7NO2S)
* 2-Oxobutanoate (C00109, C4H6O3)
* L-Cystathionine (C02291, C7H14N2O4S)

Substrate-product pairs:
* L-Cysteine / L-Cystathionine (RC00069)
* 2-Oxobutanoate / L-Cystathionine (RC00348)

Pathways:
* Glycine, serine and threonine metabolism (map00260)
* Cysteine and methionine metabolism (map00270)
* One carbon pool by folate (map00670)
* Metabolic pathways (map01100)
* Biosynthesis of secondary metabolites (map01110)
* Biosynthesis of amino acids (map01230)

Modules:
* Cysteine biosynthesis, homocysteine + serine => cysteine (M00338)
* Cysteine biosynthesis, methionine => cysteine (M00609)

Enzymes:
* cystathionine gamma-lyase (EC 4.4.1.1)

Orthologs:
* cystathionine gamma-lyase (CTH, K01758): human CTH; budding yeast CYS3
* cystathionine gamma-lyase / homocysteine desulfhydrase (mccB, K17217)

Comment:
* multi-step reaction (see R08632+R08637)

Cross-references:
* RHEA: 14008
